Organism: Homo sapiens

Regulation collected from pathway and interaction resources:
1. MYC (Myc proto-oncogene protein) induces transcription of [this gene product] [DoRothEA-A, HTRI, HTRIdb, RegNetwork, TRED, DoRothEA confidence A; PMID 12747840]
2. hsa-miR-525-3p targets the mRNA of [this gene product] [miRTarBase; PMID 24147004]
3. Binding partners, no direction known: [this gene product] [HINT, HuRI, IntAct; PMID 19126594, 25416956, 31515488, 32296183]; FSD2 [HINT, HuRI, IntAct; PMID 33961781, 25416956, 31515488, 32296183]

Intercellular roles and location: intracellular

Target: ESD
Identifier: P10768
Protein name: S-formylglutathione hydrolase